shigyaku-san
Mus musculus, Comparative Toxicogenomics Database, MeSH C510945

Shigyaku-san affects the expression of mRNA:
- Ifng (PMID 16945185)
